Organism: Mammalia
Source: CORUM 5.0

Subunits:
- ADGRA2
- ELMO2
- GNB1
- GNG2
- ITSN1

Complex: ADGRA2-ELMO2-GNB1-Gng2-ITSN1 complex